SPT14 (SGD:S000006096)
GO-CAM causal activity model. Organism: Saccharomyces cerevisiae S288C.

Annotated activities:
- SPT14 acts in GPI anchor biosynthetic process [PMID 10970797]
- SPT14 has phosphatidylinositol N-acetylglucosaminyltransferase activity [PMID 10970797]
Other statements:
- SPT14 (located in cytosol) [PMID 26928762]
- SPT14 (located in endoplasmic reticulum) [PMID 9079905]